Organism: Bacillus cereus (strain G9842)

Sub-pathway: menaquinol from 1,4-dihydroxy-2-naphthoate
Step 2 of 2: Demethylmenaquinone methyltransferase, gene menG (BCG9842_B3776), UniProt B7IP91, EC 2.1.1.163
  a 2-demethylmenaquinol + S-adenosyl-L-methionine = a menaquinol + S-adenosyl-L-homocysteine + H(+) [RHEA:42640]
  Function: Methyltransferase required for the conversion of demethylmenaquinol (DMKH2) to menaquinol (MKH2).
  Evidence for the pathway: by sequence model

Pathway: menaquinone biosynthesis (quinol/quinone metabolism) in Bacillus cereus (strain G9842).
